(7Z,10Z,13Z)-Docosatrienoyl-CoA
KEGG compound C21941

[Properties]
Formula: C43H72N7O17P3S
Exact mass: 1083.3918
Mol weight: 1084.06

[Pathways]
Biosynthesis of unsaturated fatty acids (map01040)
Fatty acid metabolism (map01212)

[Classification]
Lipids > FA  Fatty acyls > FA07 Fatty esters > FA0705 Fatty acyl CoAs

[Cross-references]
PubChem: 376218974
